Curated chemical-gene interactions, Comparative Toxicogenomics Database
Organism: Homo sapiens

The compound results in increased expression of protein:
- CDKN1A (PMID 11741290)

Interactions in context:
- the compound results in increased stability of and results in increased expression of TP53 protein (PMID 11741290)

Compound: Zeocin (MeSH C105427)
